Targeting STAT-3 signaling pathway in cancer for development of novel drugs: Advancements and challenges
Targeting STAT-3 signaling pathway in cancer for development of novel drugs: Advancements and challenges. Sundas Arshad, et al. Genet Mol Biol. 2020;43(1):e20180160. PMC7198026, F2

. Polypeptides bind to their associated receptors and trigger the tyrosine (Tyr) kinase (TK) events of the receptors, Src or JAKs. Underlying STAT-3 action is the stimulated receptor for phosphorylation on specific Tyr residue by TKs that causes STAT-3:STAT-3 dimerization and stimulation. STAT-3 mounts up in the nucleus, where it binds to specific DNA response elements in the promoters of target genes, which causes gene transcription.

Automatic matches of the figure's words to Homo sapiens gene names (unchecked): SRC, STAT3, MKKS, PIM1, BCL2, CDC25A
